EC 2.4.1.31: laminaribiose phosphorylase (BRENDA) (part 2 of 2)
Reaction: 3-beta-D-glucosyl-D-glucose + phosphate = D-glucose + alpha-D-glucose 1-phosphate

Protein in Paenibacillus sp.: lbpA (D7UT17) [Kitaoka 2012]
Substrates and products in Paenibacillus sp.: laminaribiose + phosphate <=> alpha-D-glucose 1-phosphate + D-glucose [Kitaoka 2012]; laminariheptaose + phosphate <=> ? (only weak phosphorylation) [Kitaoka 2012]; laminarihexaose + phosphate <=> ? (only weak phosphorylation) [Kitaoka 2012]; laminaripentaose + phosphate <=> ? (only weak phosphorylation) [Kitaoka 2012]; laminaritetraose + phosphate <=> ? (only weak phosphorylation) [Kitaoka 2012]; laminaritriose + phosphate <=> ? (only weak phosphorylation) [Kitaoka 2012]; on reverse phosphorolysis enzyme is most active on glucose as acceptor and is weakly active on several monosaccharides (e.g. mannose) with alpha-D-glucose 1-phosphate as donor [Kitaoka 2012]
Inhibitors (-) in Paenibacillus sp.: D-glucose (higher concentrations of glucose cause competitive substrate inhibition) [Kitaoka 2012]; laminaribiose [Kitaoka 2012]
Ki in Paenibacillus sp.: 9.8 mM for laminaribiose (pH 7.0, 45°C) [Kitaoka 2012]
KM in Paenibacillus sp.: 0.14 mM for phosphate (pH 7.0, 45°C) [Kitaoka 2012]; 0.48 mM for laminaribiose (pH 7.0, 45°C) [Kitaoka 2012]
kcat in Paenibacillus sp.: 19 s-1 for laminaribiose (co-substrate: phosphate, pH 7.0, 45°C) [Kitaoka 2012]
Subunits in Paenibacillus sp.: dimer (2 * 100000 Da) [Kitaoka 2012]
Molecular weight in Paenibacillus sp.: 100000 Da (SDS-PAGE, monomer) [Kitaoka 2012]; 200000 Da (gel filtration, dimer) [Kitaoka 2012]
pH optimum in Paenibacillus sp.: 6.8 (6.8-7.0 optimal pH) [Kitaoka 2012]; 7 (assay at) [Kitaoka 2012]
Temperature optimum in Paenibacillus sp.: 55 °C (assay at) [Kitaoka 2012]
pH stability in Paenibacillus sp.: 6-9 [Kitaoka 2012]
Thermal stability in Paenibacillus sp.: 45 °C (over 30 min at pH 7) [Kitaoka 2012]
Names used in Paenibacillus sp.: LBPbac [Kitaoka 2012]

Protein in Astasia ocellata: studied in [Manners 1967]
Substrates and products in Astasia ocellata: 3-beta-D-glucosyl-D-glucose + phosphate <=> D-glucose + alpha-D-glucose 1-phosphate (the enzyme is specific for the alpha-isomer) [Manners 1967]; alpha-D-glucose 1-phosphate + cellobiose <=> phosphate + oligosaccharides (product: oligosaccharides with two or more 1,3-linked glucose residues attached to the nonreducing residue of cellobiose) [Manners 1967]; alpha-D-glucose 1-phosphate + D-glucose <=> laminaribiose + laminaritriose + laminaritetraose + laminaripentaose + phosphate (at equilibrium synthesis of laminaribiose is favoured) [Manners 1967]; alpha-D-glucose 1-phosphate + D-glucose <=> laminaribiose + laminaritriose + laminaritetraose + laminaripentaose + phosphate (specific for alpha-D-glucose 1-phosphate as glucosyl donor) [Manners 1967]; alpha-D-glucose 1-phosphate + laminaribiose <=> ? [Manners 1967]; alpha-D-glucose 1-phosphate + laminaritriose <=> ? [Manners 1967]; alpha-D-glucose 1-phosphate + methyl beta-D-glucoside -> ? [Manners 1967]; alpha-D-glucose 1-phosphate + phenyl beta-D-glucoside <=> ? [Manners 1967]; in presence of arsenate, laminaribiose is completely converted into glucose [Manners 1967]; weak or no activity observed with other carbohydrates [Manners 1967]
Metals and ions in Astasia ocellata: Ca2+ (slight activation) [Manners 1967]
Activators (+) in Astasia ocellata: EDTA (markedly increased activity) [Manners 1967]
Temperature optimum in Astasia ocellata: 37 °C (assay at) [Manners 1967]
Thermal stability in Astasia ocellata: 21 °C (5%, 9%, 24% and 37% loss of activity after 2 h, 6 h, 24 h and 48 h, respectively) [Manners 1967]
Stability in Astasia ocellata: aqueous extracts not stable [Manners 1967]

Protein in uncultured bacterium: metagenomic libraries screened for enzyme activity are sourced from a fecal sample of the North American beaver, Castor canadensis [Macdonald 2019]; studied in [Kuhaudomlarp 2019b]
Natural substrates and products in uncultured bacterium: alpha-D-glucose 1-phosphate + D-glucose <=> laminaribiose + phosphate [Kuhaudomlarp 2019b]
Substrates and products in uncultured bacterium: laminaribiose + phosphate <=> alpha-D-glucose 1-phosphate + D-glucose [Macdonald 2019]
Subunits in uncultured bacterium: x * 99000, SDS-PAGE [Macdonald 2019]; x * 104000, SDS-PAGE [Macdonald 2019]
Crystal structure in uncultured bacterium: enzyme in the absence of substrate and in complex with laminarihexaose, sitting drop vapor diffusion method, using 0.2 M ammonium sulfate, 0.05 M magnesium sulfate heptahydrate, 0.1 M bicine pH 9.0, and 20% (v/v) polyethylene glycol [Kuhaudomlarp 2019b]
Cloning in uncultured bacterium: expressed in Escherichia coli BL21(DE3) cells [Kuhaudomlarp 2019b]
Purification in uncultured bacterium: HisTrap column chromatography and Superdex S200 gel filtration [Kuhaudomlarp 2019b]
Names used in uncultured bacterium: GH94_B [Macdonald 2019]; GH94_C [Macdonald 2019]; glucose-beta-(1->3)-glucose phosphorylase [Kuhaudomlarp 2019b]; Pro_7066 [Kuhaudomlarp 2019b]

Protein in Acholeplasma laidlawii PG-8A: studied in [Ubiparip 2021]
Natural substrates and products in Acholeplasma laidlawii PG-8A: 3-beta-D-glucosyl-D-glucose + phosphate <=> D-glucose + alpha-D-glucose 1-phosphate [Ubiparip 2021]
Substrates and products in Acholeplasma laidlawii PG-8A: 2-deoxy-D-glucose + alpha-D-glucose 1-phosphate <=> 3-beta-D-glucosyl-2-deoxy-D-glucose + phosphate [Ubiparip 2021]; D-glucose + alpha-D-glucose 1-phosphate <=> 3-beta-D-glucosyl-D-glucose + phosphate [Ubiparip 2021]; D-glucuronic acid + alpha-D-glucose 1-phosphate <=> 3-beta-D-glucosyl-D-glucuronate + phosphate [Ubiparip 2021]; D-xylose + alpha-D-glucose 1-phosphate <=> 3-beta-D-glucosyl-D-xylose + phosphate [Ubiparip 2021]

Protein in Euglena gracilis Z: studied in [Abi 2018]
Substrates and products in Euglena gracilis Z: alpha-D-glucose 1-phosphate + D-glucose -> laminaribiose + phosphate [Abi 2018]; laminaribiose + alpha-D-glucose 1-phosphate -> laminaritriose + phosphate [Abi 2018]

References:
[Manners 1967] Manners, D.J.; Taylor, D.C. Studies on carbohydrate metabolizing enzymes. XVI. Specificity of laminaribiose phosphorylase from Astasia ocellata (1967), Arch. Biochem. Biophys., 121, 443-451.
[Kitaoka 2012] Kitaoka, M.; Matsuoka, Y.; Mori, K.; Nishimoto, M.; Hayashi, K. Characterization of a bacterial laminaribiose phosphorylase (2012), Biosci. Biotechnol. Biochem., 76, 343-348.
[Abi 2018] Abi, A.; Wang, A.; Joerdening, H.J. Continuous laminaribiose production using an immobilized bienzymatic system in a packed bed reactor (2018), Appl. Biochem. Biotechnol., 186, 861-876 .
[Macdonald 2019] Macdonald, S.S.; Armstrong, Z.; Morgan-Lang, C.; Osowiecka, M.; Robinson, K.; Hallam, S.J.; Withers, S.G. Development and application of a high-throughput functional metagenomic screen for glycoside phosphorylases (2019), Cell Chem. Biol., 26, 1001-1012 .
[Kuhaudomlarp 2019b] Kuhaudomlarp, S.; Stevenson, C.E.M.; Lawson, D.M.; Field, R.A. The structure of a GH149 beta-(1->3) glucan phosphorylase reveals a new surface oligosaccharide binding site and additional domains that are absent in the disaccharide-specific GH94 glucose-beta-(1->3)-glucose (laminaribiose) phosphorylase (2019), Proteins, 87, 885-892 .
[Ubiparip 2021] Ubiparip, Z.; De Doncker, M.; Beerens, K.; Franceus, J.; Desmet, T. beta-Glucan phosphorylases in carbohydrate synthesis (2021), Appl. Microbiol. Biotechnol., 105, 4073-4087.